RSK activation

Organism: Homo sapiens
Source: Reactome R-HSA-444257

Parent pathway: CREB1 phosphorylation through NMDA receptor-mediated activation of RAS signaling

Ribosomal S6 kinase (RSK) has four isoforms in humans, RPS6KA1 (RSK1), RPS6KA2 (RSK3), RPS6KA3 (RSK2) and RPS6KA6 (RSK4), and each of the isoforms have six conserved phosphorylation sites (in RPS6KA1, these are serine residues S221, S363 and S380 and threonine residues T359, T573 and T732). Phosphorylation at four of these residues appears to be critically important for the catalytic activity of RSKs: S221, S363, S380 and T573 (in RPS6KA1).
Phosphorylation and activation of RSKs primarily occurs at the plasma membrane, but can occur in the cytoplasm and in the nucleus. ERKs (MAPK1 and MAPK3), activated downstream of RAS signaling, phosphorylate RSKs on threonine and serine residues T359, S363 and T573 (in RPS6KA1). Phosphorylation by ERKs enables autophosphorylation of RSKs on serine residue S380 and threonine residue T732 (in RPS6KA1). Phosphorylation of RSKs by PDPK1 (PDK1) at serine residue S221 (in RPS6KA1) is necessary for the full activation of RSKs and phosphorylation of RSK substrates (reviewed by Anjum and Blenis 2012). RSK4 differs from other RSKs because it shows high level of constitutive phosphorylation and activity in the absence of growth factors, although it is still responsive to growth factors and ERK activity (Dummler et al. 2005).
RSKs, especially RSK2, are highly expressed in brain regions with high synaptic activity. RSK2 mutations are the underlying cause of Coffin-Lowry syndrome (CLS), which is characterized by cognitive impairment and skeletal anomalies (Zeniou et al. 2002).
References, PMID: 18813292, 15632195, 12393804

Steps in order:

Step 1. ERKs phosphorylate RSKs
MAP kinases/ERKs (MAPK1 and MAPK3), activated downstream of RAS signaling, activate RSKs by phosphorylating conserved serine and threonine residues in the linker region and the C-terminal kinase domain (CTKD). In the linker region of RPS6KA1 (RSK1), ERKs phosphorylate threonine residue T359 and serine residue S363. In the CTKD of RPS6KA1, ERKs phosphorylate threonine residue T573 (Dalby et al. 1998, Roux et al. 2003).
RSK + 3 ATP -> 3 ADP + p-T359,S363,T573-RSK
Location: cytosol
Catalysed by: p-ERK dimer, protein serine/threonine kinase activity (EC 2.7.11.-)
Where:
  RSK = any of RPS6KA1, RPS6KA2, RPS6KA3, RPS6KA6
  p-T359,S363,T573-RSK = any of p-T356,S360,T570-RPS6KA2, p-T359,S363,T573-RPS6KA1, p-T365,S369,T577-RPS6KA3, p-T368,S372,T581-RPS6KA6
  p-T356,S360,T570-RPS6KA2: with O-phospho-L-threonine at 356, O-phospho-L-serine at 360, O-phospho-L-threonine at 570
  p-T359,S363,T573-RPS6KA1: with O-phospho-L-threonine at 359, O-phospho-L-serine at 363, O-phospho-L-threonine at 573
  p-T365,S369,T577-RPS6KA3: with O-phospho-L-threonine at 365, O-phospho-L-serine at 369, O-phospho-L-threonine at 577
  p-T368,S372,T581-RPS6KA6: with O-phospho-L-threonine at 368, O-phospho-L-serine at 372, O-phospho-L-threonine at 581
  p-ERK dimer = any of phospho-ERK-1 dimer, p-T185,Y187 MAPK1 dimer
  phospho-ERK-1 dimer = complex of 2 p-T202,Y204-MAPK3
  p-T202,Y204-MAPK3: with O-phospho-L-threonine at 202, O4'-phospho-L-tyrosine at 204
  p-T185,Y187 MAPK1 dimer = complex of 2 p-T185,Y187-MAPK1
  p-T185,Y187-MAPK1: with O-phospho-L-threonine at 185, O4'-phospho-L-tyrosine at 187
References, PMID: 9430688, 12832467
Follows, from another pathway: p-T,Y MAPKs dimerize (in Frs2-mediated activation)
Leads to: step 2

Step 2. RSKs autophosphorylate
Upon phosphorylation by activated ERKs, ribosomal S6 kinases (RSKs) autophosphorylate on conserved serine residue in the linker region (S380 in RPS6KA1) and a conserved threonine residue at the C-terminal ERK-docking domain (T732 in RPS6KA1) (Dalby et al. 1998, Roux et al. 2003). Autophosphorylation at the ERK-docking domain regulates binding to ERK and duration of RSK activity (Roux et al. 2003).
p-T359,S363,T573-RSK + 2 ATP -> p-T359,S363,S380,T573,T732-RSK + 2 ADP
Location: cytosol
Catalysed by: p-T359,S363,T573-RSK, protein serine/threonine kinase activity (EC 2.7.11.-)
Where:
  p-T359,S363,S380,T573,T732-RSK = any of p-T356,S360,S377,T570,T730-RPS6KA2, p-T359,S363,S380.T573,S732-RPS6KA1, p-T365,S369,S386,T577,T737-RPS6KA3, p-T368,S372,S389,T581,S742-RPS6KA6
  p-T356,S360,S377,T570,T730-RPS6KA2: with O-phospho-L-threonine at 356, O-phospho-L-serine at 360, O-phospho-L-serine at 377, O-phospho-L-threonine at 570, O-phospho-L-threonine at 730
  p-T359,S363,S380.T573,S732-RPS6KA1: with O-phospho-L-threonine at 359, O-phospho-L-serine at 363, O-phospho-L-serine at 380, O-phospho-L-threonine at 573, O-phospho-L-serine at 732
  p-T365,S369,S386,T577,T737-RPS6KA3: with O-phospho-L-serine at 369, O-phospho-L-threonine at 365, O-phospho-L-serine at 386, O-phospho-L-threonine at 577, O-phospho-L-threonine at 737
  p-T368,S372,S389,T581,S742-RPS6KA6: with O-phospho-L-serine at 372, O-phospho-L-threonine at 368, O-phospho-L-serine at 389, O-phospho-L-threonine at 581, O-phospho-L-serine at 742
References, PMID: 9430688, 12832467
Leads to: step 3

Step 3. PDPK1 phosphorylates RSKs
PDPK1 (PDK1) activates ribosomal S6 kinases (RSKs) by phosphorylating a conserved serine residue S221 (in RPS6KA1). The binding site for PDPK1 on RSKs is available after RSK phosphorylation by MAPKs/ERKs. PDPK1 is present in the activated form at the plasma membrane where the phosphorylation occurs (Jensen et al. 1999).
p-T359,S363,S380,T573,T732-RSK [cytosol] + ATP [nucleoplasm] -> ADP [nucleoplasm] + p-S221,T359.S363,S380,T573,T732-RSK [cytosol]
Catalysed by: PDPK1:PIP3,PDPK1:PIP2 [plasma membrane], protein serine/threonine kinase activity (EC 2.7.11.-)
Where:
  p-S221,T359.S363,S380,T573,T732-RSK = any of p-S218,T356,S360,S377,T570,T730-RPS6KA2, p-S221,T459,S363,S380,T573,S732-RPS6KA1, p-S227,T365,S369,S386,T577,T737-RPS6KA3, p-S232,T368,S372,S389,T581,S742-RPS6KA6
  p-S218,T356,S360,S377,T570,T730-RPS6KA2: with O-phospho-L-serine at 218, O-phospho-L-threonine at 356, O-phospho-L-serine at 360, O-phospho-L-serine at 377, O-phospho-L-threonine at 570, O-phospho-L-threonine at 730
  p-S221,T459,S363,S380,T573,S732-RPS6KA1: with O-phospho-L-serine at 221, O-phospho-L-threonine at 359, O-phospho-L-serine at 363, O-phospho-L-serine at 380, O-phospho-L-threonine at 573, O-phospho-L-serine at 732
  p-S227,T365,S369,S386,T577,T737-RPS6KA3: with O-phospho-L-serine at 227, O-phospho-L-threonine at 365, O-phospho-L-serine at 369, O-phospho-L-serine at 386, O-phospho-L-threonine at 577, O-phospho-L-threonine at 737
  p-S232,T368,S372,S389,T581,S742-RPS6KA6: with O-phospho-L-serine at 232, O-phospho-L-threonine at 368, O-phospho-L-serine at 372, O-phospho-L-serine at 389, O-phospho-L-threonine at 581, O-phospho-L-serine at 742
  PDPK1:PIP3,PDPK1:PIP2 = any of PDPK1:PIP2, PDK1:PIP3
  PDPK1:PIP2 = complex of PIP2, PDPK1
  PIP2 = 1-phosphatidyl-1D-myo-inositol 4,5-bisphosphate(5-)
  PDK1:PIP3 = complex of PIP3, PDPK1
  PIP3 = 1-phosphatidyl-1D-myo-inositol 3,4,5-trisphosphate(7-)
References, PMID: 10480933
Leads to: step 4
Leads on, in another pathway, to: Phosphorylation of CREB1 by ribosomal protein S6 kinases (RSKs) (in CREB1 phosphorylation through NMDA receptor-mediated activation of RAS signaling)

Step 4. p-S363,S380,T573 RS6K translocates to the nucleus
Inactive 90 kDa ribosomal S6 kinases (RSKs) can be detected in both the cytosol and the nucleus (Chen et al. 1992). Based on the available experimental evidence, it is most likely that activation of RSKs happens in the vicinity of the plasma membrane and that active RSKs then translocate to the nucleus (Chen et al. 1992, Smith et al. 1999, Richards et al. 2001, Murphy et al. 2002), but there is a possibility that activation of RSKs can also occur in the nucleus (Chen et al. 1992, reviewed in Anjum and Blenis 2012).
p-S221,T359.S363,S380,T573,T732-RSK [cytosol] -> p-S221,T359,S363,S380,T573,T732-RSK [nucleoplasm]
Where:
  p-S221,T359,S363,S380,T573,T732-RSK = any of p-S221,T359,S363,S380,T573,S732-RPS6KA1, p-S218,T356,S360,S377,T570,T730-RPS6KA2, p-S227,T365,S369,S386,T577,T737-RPS6KA3, p-S232,T368,S372,S389,T581,S742-RPS6KA6
  p-S221,T359,S363,S380,T573,S732-RPS6KA1: with O-phospho-L-serine at 221, O-phospho-L-threonine at 359, O-phospho-L-serine at 363, O-phospho-L-serine at 380, O-phospho-L-threonine at 573, O-phospho-L-serine at 732
References, PMID: 12134156, 1545823, 11585927, 18813292, 9915826

Genes (7): MAPK1, MAPK3, PDPK1, RPS6KA1, RPS6KA2, RPS6KA3, RPS6KA6